Tricarboxylic acid cycle in Thermus thermophilus (strain ATCC 27634 / DSM 579 / HB8)

Class: Carbohydrate metabolism

Sub-pathway: isocitrate from oxaloacetate
Step 2 of 2: Aconitate hydratase A, gene acoA (TTHA0726), UniProt Q5SMF6, EC 4.2.1.3, 4.2.1.99
  citrate = D-threo-isocitrate [RHEA:10336]
  (2S,3R)-3-hydroxybutane-1,2,3-tricarboxylate = 2-methyl-cis-aconitate + H2O [RHEA:17941]
  Cofactors: [4Fe-4S] cluster
  Function: Involved in the catabolism of short chain fatty acids (SCFA) via the tricarboxylic acid (TCA)(acetyl degradation route) and probably the 2-methylcitrate cycle I (propionate degradation route). Catalyzes the reversible isomerization of citrate to isocitrate via cis-aconitate. Also able to catalyze the hydration of cis-homoaconitate to yield (R)-homocitrate, but with a lower efficiency (PubMed:23106124). Could catalyze the hydration of 2-methyl-cis-aconitate to yield (2R,3S)-2-methylisocitrate. The apo form of AcnA functions as a RNA-binding regulatory protein (By similarity).
  Evidence for the pathway: curator inference (PMID:23106124)
